A compound

[Properties]
- Formula: C2H4NOR

[Reactions]
- this compound + H2O <=> Arylalkylamine + Acetate (R04727, EC 3.5.1.76)

Name of this compound: N-Acetylarylalkylamine
KEGG compound C02998
Also called: N-Acetylaralkylamine

[Comment]
- Generic compound in reaction hierarchy
- R = arylalkyl group

[Cross-references]
- PubChem: 5907
